Caption: Venn diagram describing the different VIP metabolites in two distinctive brain tissues after traumatic brain injury (TBI) on day 7. (A) A Venn diagram indicates the different metabolites corresponding to two brain tissues, showing with blue arrows the upregulated or downregulated cortical metabolites and red ones for those of the hippocampus. The overlap display shows that the two metabolites are both in response to subacute TBI in the two brain tissues, with different trends. (B) Pathway topology analysis associated with betaine in glycine, serine, and threonine metabolism was carried out by a metaboanalyst. (C) Pathway topology analysis associated with palmitoylcarnitine in fatty acid metabolism was carried out by a metaboanalyst.
Paper: Metabolomics Analysis of Hippocampus and Cortex in a Rat Model of Traumatic Brain Injury in the Subacute Phase. Fei Zheng, et al. Front Neurosci. 2020;14:876. PMC7499474, F7
Pathway figure: Venn diagram describing the different VIP metabolites in two distinctive brain tissues after traumatic brain injury (TBI) on day 7
